Pathway figure: Prostacyclin Analogue Beraprost Inhibits Cardiac Fibroblast Proliferation Depending on Prostacyclin Receptor Activation through a TGF Beta-Smad Signal Pathway
Paper: Prostacyclin Analogue Beraprost Inhibits Cardiac Fibroblast Proliferation Depending on Prostacyclin Receptor Activation through a TGF β-Smad Signal Pathway. Yun Chen, et al. PLoS One. 2014;9(5):e98483. PMC4031177, F9
Possible Homo sapiens genes, matched automatically to the figure's text: ATF2, CREB1, SMAD2, CREB3L4, CREM, TGFB1, CREB5, ATF1, OPN1LW, CREB3L1, CREB3L2, CREB3, CREB3L3

Caption: In response to an Ang II stimulus, TGF β-Smad signal pathway is activated in cardiac fibroblasts. More phosphorylation of Smad2 translocates into nucleus to form a Smad2-CBP complex, which might facilitate fibrotic gene transcription and accelerate cardiac fibroblast proliferation. Beraprost binds to cell surface prostacyclin receptor (IP), phosphorylates of CREB at Ser133 and translocates into nucleus of cardiac fibroblasts, which sequestrates CBP and then prevents Smad-related transcription from performing an anti-fibrotic response. Beraprost may also inhibit TGF β-Smad signal pathway directly to attenuate cardiac fibroblast proliferation but the detailed mechanism needs further study.
